STYK1 (STY kinase 1)
Homo sapiens, PhosphoSitePlus regulatory sites

Protein type: EC 2.7.10.2; KINASE; Kinase, protein; Membrane protein, integral; Oncoprotein; Protein kinase, TK; Protein kinase, tyrosine (non-receptor); Protein kinase, tyrosine (receptor)
UniProt: Q6J9G0

Modified sites with a known effect (1):
- Y191 phosphorylation: CTEKLPLyMVLEDVA | domain PK_Tyr_Ser-Thr | function: molecular association, regulation; phosphorylation; enzymatic activity, induced | protein binding: STYK1 (induced); PIK3R4 (induced); PIK3C3 (induced); ATG14 (induced) | note: induces formation of PtdIns3K-C1 complex | PMID 31696776
